MAP3K2 (Homo sapiens): relations recorded in Comparative Toxicogenomics Database
Pathway Commons computed the links between genes from records about chemicals. Many just mean that two genes share a chemical or a treatment in the cited papers.

MAP3K2 has its expression controlled by NOG [PMID 27188386].
MAP3K2 is affected by CGP 52608 [PMID 28238834]; Copper [PMID 30911355]; FR900359 [PMID 37730182]; Resveratrol [PMID 23557933]; Silver [PMID 26014281]; Vanadium [PMID 19000753]; aflatoxin B1 [PMID 27153756]; aristolochic acid A [PMID 33212167]; benzo[a]pyrene [PMID 20106945, 21632981]; bisphenol A [PMID 31601247]; cadmium dichloride [PMID 32512071]; caffeine [PMID 35688186]; chelator [PMID 30911355]; cisplatin [PMID 27392435]; copper(II) sulfate [PMID 19549813]; coumarin [PMID 35688186]; crocidolite asbestos [PMID 17331233]; dorsomorphin [PMID 27188386]; entinostat [PMID 27188386]; formaldehyde [PMID 23649840]; fulvestrant [PMID 31601247]; hydrogen peroxide [PMID 18951874]; metformin [PMID 29309887]; methyl methanesulfonate [PMID 23649840]; paclitaxel [PMID 29309887].
MAP3K2 is affected by phenylmercury acetate [PMID 26272509, 27188386]; quercetin [PMID 35688186]; silicon dioxide [PMID 23806026]; succimer [PMID 26378955]; sunitinib [PMID 31533062]; testosterone [PMID 33359661]; torcetrapib [PMID 23228038]; valproic acid [PMID 23179753, 24383497, 25192806, 26272509, 27188386, 28001369 and 1 more]; vorinostat [PMID 27188386]; zoledronic acid [PMID 20977926].
MAP3K2 is in a complex with RORA.